AT5G55070, dihydrolipoyllysine-residue succinyltransferase component of 2-oxoglutarate dehydrogenase complex 1 (Arabidopsis thaliana)
============================================================

Lipid-related gene in the LIPID MAPS Proteome Database (LMP010146). Gene ID 835598. UniProt Q9FLQ4.

Synonyms: MCO15.2; MCO15_2
EC Number: 2.3.1.61
Catalytic Activity: Succinyl-CoA + enzyme N(6)- (dihydrolipoyl)lysine = CoA + enzyme N(6)-(S- succinyldihydrolipoyl)lysine.
Cofactor: Name=(R)-lipoate; Xref=ChEBI:CHEBI:83088; Evidence={ECO:0000250}; Note=Binds 1 lipoyl cofactor covalently. {ECO:0000250};
Function: The 2-oxoglutarate dehydrogenase complex catalyzes the overall conversion of 2-oxoglutarate to succinyl-CoA and CO(2). It contains multiple copies of three enzymatic components: 2- oxoglutarate dehydrogenase (E1), dihydrolipoamide succinyltransferase (E2) and lipoamide dehydrogenase (E3) (By similarity). {ECO:0000250}.
Pathway: Amino-acid degradation; L-lysine degradation via saccharopine pathway; glutaryl-CoA from L-lysine: step 6/6.
Similarity: Belongs to the 2-oxoacid dehydrogenase family. {ECO:0000305}.
Similarity: Contains 1 lipoyl-binding domain. {ECO:0000255 PROSITE-ProRule:PRU01066, ECO:0000305}.
Subcellular Location: Mitochondrion {ECO:0000269 PubMed:14671022}.
Subunit: Forms a 24-polypeptide structural core with octahedral symmetry. {ECO:0000250}.
KEGG pathways: Carbon metabolism; Citrate cycle (TCA cycle); Lysine degradation
Reactome pathways: Lysine catabolism
GO function: dihydrolipoyllysine-residue succinyltransferase activity (IEA); zinc ion binding (IDA)
GO process: L-lysine catabolic process to acetyl-CoA via saccharopine (IEA); response to oxidative stress (IDA); tricarboxylic acid cycle (IEA)
GO component: cytosolic ribosome (IDA); mitochondrion (IDA); oxoglutarate dehydrogenase complex (IEA)
Domains: 2-oxo acid dehydrogenase, lipoyl-binding site; 2-oxoacid dehydrogenase acyltransferase, catalytic domain; Biotin/lipoyl attachment; Chloramphenicol acetyltransferase-like domain; Dihydrolipoamide succinyltransferase; Single hybrid motif